DNA-3-methyladenine glycosylase I
KEGG ortholog K01246
Symbol: tag
EC: 3.2.2.20

[Pathways]
Base excision repair (map03410)

[Functional classification]
KEGG Orthology (KO) > Brite Hierarchies > Protein families: genetic information processing > DNA repair and recombination proteins
Enzymes > 3. Hydrolases > 3.2  Glycosylases > 3.2.2  Hydrolysing N-glycosyl compounds > 3.2.2.20  DNA-3-methyladenine glycosylase I
DNA repair and recombination proteins > Prokaryotic type > SSBR (single strand breaks repair) > BER (base exicision repair) > DNA glycosylases

[Genes in model organisms]
Arabidopsis thaliana (thale cress): AT1G13635, AT1G15970, AT1G75090, AT1G80850, AT3G12710, AT5G44680, AT5G57970
Escherichia coli K-12 MG1655: tag
Oryza sativa japonica (Japanese rice): 4327631, 4336309, 4341682, 4347081, 9272626
Mycobacterium tuberculosis H37Rv: tagA
Pseudomonas aeruginosa PAO1: tag

[Cross-references]
COG: COG2818
GO: 0008725

[References]
Sakumi K et al. Purification and structure of 3-methyladenine-DNA glycosylase I of Escherichia coli. J Biol Chem 261:15761-6 (1986) PMID:3536912
O'Rourke EJ et al. A novel 3-methyladenine DNA glycosylase from Helicobacter pylori defines a new class within the endonuclease III family of base excision repair glycosylases. J Biol Chem 275:20077-83 (2000) doi:10.1074/jbc.M001071200
